ATP synthase protein 8 (gene MT-ATP8, UniProt P03929, BMDBP00742)

Organism: Bos taurus
Type: enzyme
General function: Involved in hydrogen ion transmembrane transporter acti
Specific function: Mitochondrial membrane ATP synthase (F(1)F(0) ATP synthase or Complex V) produces ATP from ADP in the presence of a proton gradient across the membrane which is generated by electron transport complexes of the respiratory chain. F-type ATPases consist of two structural domains, F(1) - containing the extramembraneous catalytic core and F(0) - containing the membrane proton channel, linked together by a central stalk and a peripheral stalk. During catalysis, ATP synthesis in the catalytic domain of F(1) is coupled via a rotary mechanism of the central stalk subunits to proton translocation. Part of the complex F(0) domain. Minor subunit located with subunit a in the membrane (By similarity).

Associated metabolites
Hydrogen